Impact on sirtuins-related aging signaling pathway gene expression
Key event 2431, AOP-Wiki

Level of organisation: Molecular
Upstream events: Increase, Oxidative Stress
Downstream events: Increase, DNA damage; Increase, Myocardial and vascular structural remodeling

Part of:
- Binding and activation of AhR lead to cardiovascular aging (AOP 645, as key event)